A drug group

Class:
  Cardiovascular agent
  DG01653  Antiarrhythmics
  DG01652  Class I antiarrhythmic agent
  DG01650  Class Ic antiarrhythmic agent
  Metabolizing enzyme substrate
  DG01644  CYP2D6 substrate

This drug group is Flecainide.
KEGG drug group DG00201

Members:
  D07962  Flecainide (INN)
  D00638  Flecainide acetate (JP18/USP)  <JP/US>

Comment:
  ATC code: C01BC04
